Parnaparin Action Pathway (SMP0126175, PW127759)

Organism: Homo sapiens
Category: Drug Action

Proteins
Antithrombin-III (SERPINC1, P01008); Coagulation factor X (F10, P00742); Prothrombin (F2, P00734); Fibrinogen alpha chain (FGA, P02671); Fibrinogen beta chain (FGB, P02675); Fibrinogen gamma chain (FGG, P02679)

Compounds and other labels in the diagram
Calcium; Inhibition

Description
Parnaparin is a low-weight molecular heparin (LWMH), an anticoagulant that acts on antithrombin III in order to inhibit coagulation. Inhibition of antithrombin III leads to no conversion of prothrombin to thrombin in addition to halting the conversion of fibrinogen to fibrin due to little concentrations of thrombin. It is usually administered subcutaneously and like other heparins has the risk of adverse effects such as deep vein thrombosis. It offers more toleration than heparin, as well as greater bioavailability and a longer half-life although more studies are being conducted to gain more insight into the therapeutic advantages of the drug. It can have interactions with food, it best to avoid herbs and supplements with anticoagulant and antiplatelet activity such as garlic, ginger, bilberry, danshen, piracetam and ginkgo biloba.

References
PMID 7516862, PMID 19851520, PMID 19183746, PMID 6688357, PMID 2990550, PMID 14702039, PMID 6298709, PMID 6572945, PMID 8476848, PMID 1902434, PMID 3768336, PMID 15489334